TyrR regulon
Shewanella halifaxensis HAW-EB4, RegPrecise 3

Biological process: Amino acid utilization
Effector: Tyrosine; Phenylalanine
Regulator family: TyrR
Regulator locus tag: Shal_1533
Regulog: TyrR - Shewanellaceae
Regulator type: Transcription factor
Regulation mode: activator
Size: 33 genes in 14 operons
Method: comparative genomics reconstruction; positions are relative to the first gene's start codon

Regulated operons:
Operon hmgC-hmgB
  Site: CTGTAAGTATAAGTTTACAA at -183 (score 4.7)
  hmgC (Shal_1534): Fumarylacetoacetase (EC 3.7.1.2)
  hmgB (Shal_1535): Maleylacetoacetate isomerase (EC 5.2.1.2)
Operon brnQ
  Site: GTGTAAACTAATCATTACAC at -94 (score 5.1)
  brnQ (Shal_0859): Branched-chain amino acid transport system carrier protein
Operon pepD
  Site: GTGGAAACTTTGCCTGACAA at -160 (score 4.6)
  pepD (Shal_3175): Aminoacyl-histidine dipeptidase (Peptidase D) (EC 3.4.13.3)
Operon liuR-liuA-liuB-liuC-liuD-liuD-liuE-liuF-liuG
  Site: GTGGCAAGCGCGATTGACAT at -110 (score 4.4)
  liuR (Shal_2901): Predicted transcriptional regulator LiuR of leucine degradation pathway, MerR family
  liuA (Shal_2902): Isovaleryl-CoA dehydrogenase (EC 1.3.99.10)
  liuB (Shal_2903): Methylcrotonyl-CoA carboxylase carboxyl transferase subunit (EC 6.4.1.4)
  liuC (Shal_2904): Methylglutaconyl-CoA hydratase (EC 4.2.1.18)
  liuD (Shal_2905): Methylcrotonyl-CoA carboxylase biotin-containing subunit (EC 6.4.1.4)
  liuD (Shal_2906): Methylcrotonyl-CoA carboxylase biotin-containing subunit (EC 6.4.1.4)
  liuE (Shal_2907): Hydroxymethylglutaryl-CoA lyase (EC 4.1.3.4)
  liuF (Shal_2908): Succinyl-CoA:3-ketoacid-coenzyme A transferase subunit A (EC 2.8.3.5)
  liuG (Shal_2909): Succinyl-CoA:3-ketoacid-coenzyme A transferase subunit B (EC 2.8.3.5)
Operon tyrR
  Site: CTGTAAACAAGCCTTGCCAC at -159 (score 4.1)
  tyrR (Shal_1533): Transcriptional regulator of aromatic amino acid biosynthesis
Operon aceB
  Site: aTGTAAAagTAtATTgACgC at -458 (score 4.1)
  aceB (Shal_1352): Malate synthase (EC 2.3.3.9)
Operon ldh
  Site: GTGGAAAGCAAAATTGCCAG at -157 (score 4.9)
  ldh (Shal_1711): Leucine dehydrogenase (EC 1.4.1.9)
Operon Sfri_3409-Sfri_3410
  Sites: AAGTAAAGCATGCTTGACTT at -105 (score 3.9); AAGTCAAGCTTACTTTACAT at -61 (score 4.5)
  Sfri_3409 (Shal_4179): hypothetical protein
  Sfri_3410 (Shal_4180): transcriptional regulator, XRE family protein
Operon mdeA
  Site: TTGTAACATTCAGTTTACAA at -214 (score 4.4)
  mdeA (Shal_2751): Methionine gamma-lyase (EC 4.4.1.11)
Operon pep3
  Site: TAGGAAACCTTTTCTTACAC at -202 (score 3.9)
  pep3 (Shal_3258): peptidase, M13 family
Operon phhA-phhB
  Site: GTGTAACAACTTCGTTACAC at -133 (score 4.3)
  phhA (Shal_1531): Phenylalanine-4-hydroxylase (EC 1.14.16.1)
  phhB (Shal_1532): Pterin-4-alpha-carbinolamine dehydratase (EC 4.2.1.96)
Operon ivdA-ivdB-ivdC-ivdD-ivdE-ivdF-ivdG
  Site: GTGTAAATCCTTTGTGACAT at -231 (score 4.4)
  ivdA (Shal_2878): 3-ketoacyl-CoA thiolase [isoleucine degradation] (EC 2.3.1.16)
  ivdB (Shal_2877): Methylmalonate-semialdehyde dehydrogenase (EC 1.2.1.27)
  ivdC (Shal_2876): Branched-chain acyl-CoA dehydrogenase (EC 1.3.99.12)
  ivdD (Shal_2875): Enoyl-CoA hydratase [valine degradation] (EC 4.2.1.17) / Enoyl-CoA hydratase [isoleucine degradation] (EC 4.2.1.17)
  ivdE (Shal_2874): 3-hydroxyisobutyryl-CoA hydrolase (EC 3.1.2.4)
  ivdF (Shal_2873): 3-hydroxyisobutyrate dehydrogenase (EC 1.1.1.31)
  ivdG (Shal_2872): 3-hydroxyacyl-CoA dehydrogenase [isoleucine degradation] (EC 1.1.1.35)
Operon bkdA1-bkdA2-bkdB
  Site: ATGTAAACCAATATATACAT at -161 (score 4.8)
  bkdA1 (Shal_2234): Branched-chain alpha-keto acid dehydrogenase, E1 component, alpha subunit (EC 1.2.4.4)
  bkdA2 (Shal_2233): Branched-chain alpha-keto acid dehydrogenase, E1 component, beta subunit (EC 1.2.4.4)
  bkdB (Shal_2232): Dihydrolipoamide acyltransferase component of branched-chain alpha-keto acid dehydrogenase complex (EC 2.3.1.168)
Operon tyrB
  Site: TCGTAGATATAAAGTTACTC at -243 (score 3.4)
  tyrB (Shal_2042): Tyrosine aminotransferase (EC 2.6.1.42)
